Maf (MGI:MGI:96909)
GO-CAM causal activity model. Organism: Mus musculus.

Annotated activities:
- Maf has DNA binding [PMID 12381733]
- Maf has DNA-binding transcription activator activity, RNA polymerase II-specific; input Col27a1 [PMID 19414009]
- Maf has DNA-binding transcription activator activity, RNA polymerase II-specific; input Col10a1 [PMID 19414009]
- Maf has DNA-binding transcription factor activity [PMID 12835653]
- Maf acts causally upstream of or within cytokine production [PMID 15790681]
- Maf acts causally upstream of or within cell development (occurs in lens fiber; occurs in crystallin accumulating cell) [PMID 10603348]
- Maf acts causally upstream of or within positive regulation of transcription by RNA polymerase II (input Cryaa) [PMID 10603348]
- Maf acts causally upstream of or within lens development in camera-type eye (results in development of lens fiber) [PMID 10603348]
- Maf acts causally upstream of or within positive regulation of gene expression (input Il4) [PMID 21460847]
- Maf acts causally upstream of or within positive regulation of transcription by RNA polymerase II [PMID 12381733]
- Maf acts causally upstream of or within positive regulation of transcription by RNA polymerase II (input Crybb2) [PMID 10603348]
- Maf acts causally upstream of or within positive regulation of transcription by RNA polymerase II (input Cryba2) [PMID 10603348]
- Maf acts causally upstream of or within regulation of DNA-templated transcription [PMID 10403649]
- Maf acts causally upstream of or within positive regulation of transcription by RNA polymerase II (input Crybb3) [PMID 10603348]
- Maf acts causally upstream of or within positive regulation of transcription by RNA polymerase II (input Cryba1) [PMID 10603348]
- Maf acts causally upstream of or within positive regulation of transcription by RNA polymerase II (input Crybb1) [PMID 10603348]
- Maf acts causally upstream of or within positive regulation of transcription by RNA polymerase II (input Cryba4) [PMID 10603348]
- Maf acts causally upstream of or within lens fiber cell differentiation [PMID 12835653]
- Maf acts causally upstream of or within inner ear development [PMID 21795542]
- Maf acts causally upstream of or within negative regulation of transcription by RNA polymerase II (occurs in lens) [PMID 19623612]
- Maf acts causally upstream of or within lens development in camera-type eye [PMID 12835653]
- Maf acts causally upstream of or within regulation of chondrocyte differentiation [PMID 14512017]
- Maf has protein binding; input Sox9 [PMID 12381733]
- Maf has sequence-specific DNA binding; input Cryaa [PMID 10603348]
- Maf has sequence-specific DNA binding; input Crygf [PMID 10603348]
Other statements:
- Maf (located in cytoplasm (part of renal proximal convoluted tubule)) [PMID 15249232]
- Maf (located in nucleus (part of renal proximal convoluted tubule)) [PMID 15249232]